Carnitine metabolism in Shigella flexneri serotype 5b (strain 8401)

Class: Amine and polyamine metabolism

Member: Crotonobetainyl-CoA reductase, gene caiA (SFV_0033), UniProt Q0T8F5, EC 1.3.8.13
  4-(trimethylamino)butanoyl-CoA + oxidized [electron-transfer flavoprotein] + H(+) = crotonobetainyl-CoA + reduced [electron-transfer flavoprotein] [RHEA:51584]
  Cofactors: FAD
  Location: Cytoplasm
  Function: Catalyzes the reduction of crotonobetainyl-CoA to gamma-butyrobetainyl-CoA.
  Evidence for the pathway: by sequence model
Member: L-carnitine CoA-transferase, gene caiB (SFV_0032), UniProt Q0T8F6, EC 2.8.3.21
  crotonobetainyl-CoA + (R)-carnitine = crotonobetaine + (R)-carnitinyl-CoA [RHEA:28526]
  4-(trimethylamino)butanoyl-CoA + (R)-carnitine = (R)-carnitinyl-CoA + 4-(trimethylamino)butanoate [RHEA:28418]
  Location: Cytoplasm
  Evidence for the pathway: by sequence model
Member: Crotonobetaine/carnitine--CoA ligase, gene caiC (SFV_0031), UniProt Q0T8F7, EC 6.2.1.48
  4-(trimethylamino)butanoate + ATP + CoA = 4-(trimethylamino)butanoyl-CoA + AMP + diphosphate [RHEA:55960]
  crotonobetaine + ATP + CoA = crotonobetainyl-CoA + AMP + diphosphate [RHEA:30079]
  (R)-carnitine + ATP + CoA = (R)-carnitinyl-CoA + AMP + diphosphate [RHEA:28514]
  Function: Catalyzes the transfer of CoA to carnitine, generating the initial carnitinyl-CoA needed for the CaiB reaction cycle. Also has activity toward crotonobetaine and gamma-butyrobetaine.
  Evidence for the pathway: by sequence model
Member: Carnitine operon protein CaiE, gene caiE (SFV_0029), UniProt Q0T8F9
  Function: Overproduction of CaiE stimulates the activity of CaiB and CaiD.
  Evidence for the pathway: by sequence model
Member: L-carnitine/gamma-butyrobetaine antiporter, gene caiT (SFV_0034), UniProt Q0T8F4
  4-(trimethylamino)butanoate(in) + (R)-carnitine(out) = 4-(trimethylamino)butanoate(out) + (R)-carnitine(in) [RHEA:29427]
  Location: Cell inner membrane; Multi-pass membrane protein
  Evidence for the pathway: by sequence model
Member: Protein FixA, gene fixA (SFV_0035), UniProt Q0T8F3
  Function: Required for anaerobic carnitine reduction. May bring reductant to CaiA.
  Evidence for the pathway: by sequence model
